MNXR176237: glucose-1-phosphate nucleotidyltransferase

Reaction: diphosphate (MNXM11) + NDP-alpha-D-glucoses (MNXM741135) = alpha-D-glucose 1-phosphate (MNXM1364214) + Nucleoside-Triphosphates (MNXM588204)
Mass and charge balanced.
EC numbers: 2.7.7.-

The same reaction in each source database:
- ModelSEED rxn22294 (glucose-1-phosphate nucleotidyltransferase; RXN-11988.c): Glucose-1-phosphate + Nucleoside-Triphosphates = PPi + NDP-alpha-D-glucoses
